Organism: Homo sapiens

Regulation collected from pathway and interaction resources:
- Signalling regulators without a cited paper, each inhibits [this gene product]: GNAI1, GNAI2, GNAI3, GNAO1, GNAZ, RGS1 [Wang]
- Signalling regulators without a cited paper, each activates [this gene product]: GNB1, GNG2 [Wang]
- Signalling regulators without a cited paper, each acts on [this gene product]: [this gene product] [iPTMnet]
- Transcription factors without a cited paper, each regulates transcription of [this gene product]: TFAP2A [JASPAR, RegNetwork, TRED, DoRothEA confidence C]
- Small molecules without a cited paper, each acts on [this gene product]: 3062316 [CancerDrugsDB]
- Phosphorylation at Tyr380 by [this gene product] [PhosphoSite]
- Binding partners, no direction known: DOK1 [IntAct, SIGNOR; PMID 23822091]

Intercellular roles and location: intracellular, receptor

Target: SRMS
Identifier: Q9H3Y6
Protein name: Tyrosine-protein kinase Srms